Organism: Methylorubrum populi (strain ATCC BAA-705 / NCIMB 13946 / BJ001) (Methylobacterium populi)

Member: Glycerol-3-phosphate acyltransferase, gene plsY (Mpop_3514), UniProt B1ZLL2, EC 2.3.1.275
  an acyl phosphate + sn-glycerol 3-phosphate = a 1-acyl-sn-glycero-3-phosphate + phosphate [RHEA:34075]
  Location: Cell inner membrane; Multi-pass membrane protein
  Evidence for the pathway: by sequence model

Pathway: phospholipid metabolism (lipid metabolism) in Methylorubrum populi (strain ATCC BAA-705 / NCIMB 13946 / BJ001) (Methylobacterium populi).
